MNXR143929: reaction in the MetaNetX namespace

Reaction: D-glucose + H(+) + 4-nitrophenol = 4-nitrophenyl beta-D-glucoside + H2O
Mass and charge balanced.

The same reaction in each source database:
- MetaCyc RXN-14722: 4-nitrophenyl-beta-D-glucopyranoside + H2O => 4-nitrophenol + D-glucopyranose + H+
- ModelSEED rxn47082: H2O + 4-nitrophenyl-beta-D-glucopyranoside = D-Glucose + PNP
